Participants:
- (5Z,8Z,11Z,14Z)-eicosatetraenoate [arachidonate]: CHEBI:32395; formula C20H31O2, charge -1; SMILES CCCCC/C=C\C/C=C\C/C=C\C/C=C\CCCC(=O)[O-]
- reduced [NADPH--hemoprotein reductase]: GENERIC:11964; reactive part FMNH2 (CHEBI:57618)
- O2 [dioxygen]: CHEBI:15379; formula O2, charge 0; SMILES O=O
- (12R)-hydroxy-(5Z,8Z,10E,14Z)-eicosatetraenoate [12(R)-HETE(1−)]: CHEBI:83343; formula C20H31O3, charge -1; SMILES CCCCC/C=C\C[C@@H](O)/C=C/C=C\C/C=C\CCCC(=O)[O-]
- oxidized [NADPH--hemoprotein reductase]: GENERIC:11965; reactive part FMN (CHEBI:58210)
- H2O [water]: CHEBI:15377; formula H2O, charge 0; SMILES O
- H(+) [hydron]: CHEBI:15378; formula H, charge 1; SMILES [H+]
Reaction SMILES (left to right): CCCCC/C=C\C/C=C\C/C=C\C/C=C\CCCC(=O)[O-].CC1=C(C)C=C2C(=C1)NC1=C(NC(=O)NC1=O)N2C[C@H](O)[C@H](O)[C@H](O)COP(=O)([O-])[O-].O=O>>CCCCC/C=C\C[C@@H](O)/C=C/C=C\C/C=C\CCCC(=O)[O-].CC1=C(C)C=C2C(=C1)/N=C1/C(=O)[N-]C(=O)N=C1N2C[C@H](O)[C@H](O)[C@H](O)COP(=O)([O-])[O-].[H]O[H].[H+]
Status: approved, chemically balanced.

Enzymes curated in Swiss-Prot (1 proteins, 1 organisms):
- Homo sapiens (Human): CYP2C9, Cytochrome P450 2C9 (P11712; physiological direction left-to-right; experimental; PMID:9435160, PMID:9866708)

Literature: PMID:9435160

These participants make up RHEA:52300: (5Z,8Z,11Z,14Z)-eicosatetraenoate + reduced [NADPH--hemoprotein reductase] + O2 = (12R)-hydroxy-(5Z,8Z,10E,14Z)-eicosatetraenoate + oxidized [NADPH--hemoprotein reductase] + H2O + H(+)
